arginine/lysine/histidine transport system ATP-binding protein
KEGG ortholog K23060
Symbol: artR, artM
EC: 7.4.2.1

Pathways
ABC transporters (map02010)

Functional classification
KEGG Orthology (KO) > Brite Hierarchies > Protein families: signaling and cellular processes > Transporters
Enzymes > 7. Translocases > 7.4  Catalysing the translocation of amino acids and peptides > 7.4.2  Linked to the hydrolysis of a nucleoside triphosphate > 7.4.2.1  ABC-type polar-amino-acid transporter
Transporters > ABC transporters, prokaryotic type > Phosphate and amino acid transporters > Arginine/lysine/histidine transporter

Genes in model organisms
Bacillus subtilis subsp. subtilis 168: artR

Cross-references
COG: COG1126
GO: 0015424
TC: 3.A.1.3.15 3.A.1.3.27

References
Sekowska A et al. Extracting biological information from DNA arrays: an unexpected link between arginine and methionine metabolism in Bacillus subtilis. Genome Biol 2:RESEARCH0019 (2001) doi:10.1186/gb-2001-2-6-research0019
